Elevated mitochondrial ROS and dysfunction leads to Proteostasis, impaired
Key event relationship 3650, AOP-Wiki
Upstream event: Elevated mitochondrial ROS and dysfunction
Downstream event: Proteostasis, impaired

Taxa (evidence): human (high), rat (high), mice (high)
Life stages: All life stages (high)
Sex: Male (high), Female (high)

Part of:
- Redox cycling of a chemical by mitochondria leads to degeneration of nigrostriatal dopaminergic neurons (AOP 593)

Description:
In any cell type, including neurons, the protein homeostasis (proteostasis) plays a key role in cellular functions. There are two major systems involved in the removal of damaged cellular structures (e.g. defective mitochondria) and misfolded or damaged proteins, the ubiquitin-proteasome system (UPS) and the autophagy–lysosome pathway (ALP). These processes are highly energy demanding and highly susceptible to oxidative stress. Upon mitochondrial dysfunction UPS and ALP functions are compromised resulting in increased protein aggregation and impaired intracellular protein/organelles transport (e.g. Zaltieri et al., 2015; Song and Cortopassi, 2015; Fujita et al., 2014; Esteves et al., 2011; Sherer et al., 2002).

Evidence collection:
Empirical evidence for the KERs was provided through a structured, non-systematic search using a prototypical stressor identified from the literature, i.e. the herbicide paraquat, which is supported by epidemiological evidence and experimental data.

Biological plausibility:
Under oxidative stress, the proteostasis function becomes burdened with proteins modified by ROS (Powers et al., 2009; Zaltieri et al., 2015). These changed proteins can lead to further misfolding and aggregation of proteins (especially in non-dividing cells, like neurons). Particularly in DA cells, oxidative stress from dopamine metabolism and dopamine auto-oxidation may selectively increase their vulnerability to CI inhibitors (such as rotenone) and cause additional deregulation of protein degradation (Lotharius and Brundin, 2002; Esteves et al., 2011). As most oxidised proteins get degraded by UPS and ALP (McNaught and Jenner, 2001), mitochondrial dysfunction and subsequent deregulation of proteostasis play a pivotal role in the pathogenesis of PD (Sherer et al., 2002; Fornai et al., 2005; Pan et al., 2008; Dagda et al., 2013). It is also well documented that increased oxidative stress changes the protein degradation machinery and leads to a reduction of proteasome activity (Lin and Beal, 2006; Schapira, 2006).

Empirical evidence:
Based on the existing in vitro and in vivo data it is suggested that mitochondrial dysfunction impairs protein homoeostasis through oxidative and nitrosative stress resulting in protein aggregation, damaged intracellular transport of proteins and cell organelles.
- Paraquat 0.5 mM decreases mitochondrial complex V activity, ATP production and proteasome activity in SH-SY5Y cells. All these effects increase in time (from 6 to 48 h) and are significant at 24 and 48 h of treatment. In addition, PQ signi!cantly decreases proteasome 19S subunit – but not 20S – only at 48 h. However, since this 19S subunit drops later than proteasome activity decrease, it could not have caused proteasome dysfunction. Signi!cant increased levels of a-syn and ubiquitinated proteins are also evident at 24 and 48 h following PQ exposure. SH-SY5Y death occurred only at 48 h. Cell death is dose dependent (PQ 0.05 – 1 mM) and is significant at 0.5 and 1 mM (57 and 75% respectively). PQ induces mitochondrial dysfunction and proteasome impairments leading to neuronal death (Yang and Tiffany-Castiglioni, 2007).
- Reduced mitochondrial membrane potential and proteasome inhibition has been also observed for 0.2 mM PQ as early as 3 h after exposure in SH-SY5Y cells. A slight but significant effect also occurs at 0.02 mM PQ at longer time (6 h). 0.2 mM PQ-induced effects precede neuronal death (12 h; no death observed at 0.02 mM). Transfection of the heat shock protein HDJ-1 (that attenuate protein aggregation without altering ROS production, as measured by DCF) in SH-SY5Y cells attenuates 0.2 mM PQ-induced mitochondrial membrane potential decrease at 6 h (from 50% to 80%). This suggests that protein aggregation also contribute to the loss of mitochondrial membrane potential (Ding and Keller, 2001).
- Paraquat (10 mg/kg, once a week for 3 weeks) in combination with DJ-1 de!ciency decreases ATP levels, proteasome activities, proteasome subunits levels and increases ubiquitinated proteins in the ventral midbrain including SNpc. None of these effects is observed at the striatum (Yang et al., 2007). DJ-1 has been suggested to contribute to mitochondrial integrity due to its localisation in the mitochondrial matrix and inter-membrane space (Zhang et al., 2005) and its antioxidant action (Taira et al., 2004). Likewise, exposure to PQ and deficiency of DJ-1 might cooperatively induce mitochondrial dysfunction resulting in ATP depletion and contribute to proteasome dysfunction in the brain.
- Paraquat (10 mg/kg i.p.) induced signi!cant increase in lipid peroxides (LPO) in ventral midbrain (VM), striatum (STR) and frontal cortex (FCtx), maximum in VM after 5 doses (2.4 times the control). An elevated LPO level was still present in VM after 28 days. Moreover, the activity of 20S proteasome in STR was altered (increased 40–50%) after a single dose and slightly reduced after 5 doses (Prasad et al., 2007). The temporal activation of proteasomal activity at 1 and 24 h after single dose was explained by the fact that carbonylated proteins moderately undergo degradation by UPS (Poppek and Grune, 2006). Sublethal proteasome inhibition induces neurons
to increase proteasome activity and promotes resistance to oxidative injury (Lee et al., 2004).

Uncertainties and inconsistencies:
- The exact molecular link from mitochondrial dysfunction to disturbed proteostasis is not known. It is not clear which is the oxidative modi!cation that drives the process.
- Proteostasis incidence is higher than mitochondrial dysfunction at PQ 0.5 mM (Yang and Tiffany-Castiglioni, 2007) but not at PQ 0.2 mM (Ding and Keller, 2001) at the same time point in SH-SY5Y cells. These results suggest that, in vitro, at doses higher than 0.2 mM PQ might involve mechanisms other than mitochondrial dysfunction.
- The sequence of events that link mitochondrial dysfunction to proteases inhibition is not entirely clear, proteosomal dysfunction might contribute to mitochondrial dysfunction (Ding and Keller, 2001). On the other side, sublethal proteasome inhibition induces neurons to increase pretoasome activity and promotes resistance to oxidative injury (Lee et al., 2004), whereas oxidative stress can increase proteasome activity early in the sequence leading to cell death in vitro (Holtz et al., 2006).
- A vicious circle is observed that make it dif!cult to establish an exact quantitative relationship between mitochondrial and proteosomal dysfunction. This task needs a better dose- and timerelated definition of PQ effect on those two events that is actually lacking.
- Lack of evidences of the link between mitochondrial dysfunction and disturbed proteostasis in WT animals exposed to PQ.
- Distinct unfolded protein response (UPR) signalling branches could have specific and even opposite consequences on neuronal survival depending on the disease input (Hetz and Mollereau, 2014). Proteostasis impairment at the level of the endoplasmic reticulum (ER) is emerging as a driving factor of dopaminergic neuron loss in PD. ER stress engages the activation of the UPR adaptive reaction to recover proteostasis or trigger apoptosis of damaged cells. PQ may induce ER stress (Huang et al., 2012).
- A genetic screening in yeast revealed that one of the major physical targets of a-Synuclein is Rab1, an essential component of the ER-to-Golgi trafficking machinery (Cooper et al., 2006; Gitler et al., 2008). Overexpression of Rab1 in animal models of PD reduced stress levels and protected dopaminergic neurons against degeneration (Coune et al., 2011).

Known modulating factors:
Not applicable/not investigated in detail.
Modulating Factor (MF) | MF Specification | Effect(s) on the KER | Reference(s)
| | |

Response-response relationship:
Treatment | Mitochondrial Dysfunction | Impaired protein degradation | Reference
PQ 10 mg/kg i.p. (administered 3 times/week for a total of 1, 3 or 5 doses) in C57BL/6J mice | Increased tissue level of lipid peroxides (LPO) after a single (and persistent up to 28 days) and repeated doses, maximum in VM after 5 doses (2.4 times the control, lower in STR (80%) and least (66%) in FrCtx | Increased activity 20S proteasome in STR (not quant in other tissues) at 1 (40%) and 24 h (50%) after single i.p. dose 20S activity was reduced in STR after 5 doses (15%) | Prasad et al. (2007)
SHSY5Y cells, PQ 0.5 mM, 12, 24 and 48 h | Decreased activity of complex V (% of control; signi!cant): 12 h ne - 24 h 70% - 48 h 50% Decreased ATP levels (% of control): 12 h ne - 24 h 76% - 48 h 39% | Decreased proteasome activity (% of control): 12 h ne - 24 h 40% - 48 h 23% Decreased protein level of 19S subunit (% of control): 12 h ne - 24 h ne - 48 h 32% ne on 20S a and b at any time Increased level of ubiquitinated proteins (% of control): 12 h ne - 24 h 154.5% - 48 h 167% Increased protein level of a-syn: 12 h ns - 24 h 236% - 48 h 305% | Yang and Tiffany-Castiglioni (2007) Comments: PQ induced signi!cant SHSY5Y cells death only at 48 h thus mitochondrial dysfunction and impaired protein degradation occurs before neurons die. Furthermore, the lack of effect on 20S subunits suggests that the observed paraquat effects were not nonspeci!c cytotoxic events Levels of 19S dropped at 48 but not 24 h after paraquat treatment, and therefore could not have caused the proteasome dysfunction observed
SHSY5Y cells, PQ 20 and 200 uM, different time points SHSY5Y transfected with HDJ-1 (member of the Hsp40 family, attenuate protein aggregation), PQ 200 lM for 6 h | Reduced mitochondrial membrane potential (% of control): 20 uM - 6 h approx. 80%? Reduced of 20% vs control 200 uM- 3 h approx. 60%? Reduced 40% vs control 6 h approx 40% reduced 60% vs control Partial significant (20% vs PQ treated only) recovery of mitochondrial membrane potential | Reduced proteasome activity (% of control) 20 uM- 6 h 85% significant reduced of 15% vs control 200 uM- 1 h approx. 80% reduced of 20% vs control 3 h approx 60% reduced of 40% vs control 6 h approx. 55% reduced of 65% vs control Partial signi!cant (25% vs PQ treated only) recovery of proteasome activity | Ding and Keller (2001) Comments: Death at 6 h not measured, significant death at 24 h for 20 uM and 12 h for 200 uM Co-treatment with 20 uM PQ + epoxomycin 1 lM (proteasome inhibitor) exacerbate PQ-induced mitochondrial membrane potential decrease (to 75% vs control or 60% vs 20 nM PQ treated only) and cell death. The ability of increased levels of HDJ-1 to attenuate proteasome inhibition did not appear to be due to a decrease in ROS levels, or altered levels of proteasome subunits
Mice WT and DJ deficient, 10 mg/kg PQ, once a week for 3 weeks | ATP levels in VMB decreased of 30% in DJ deficient (vs control) | • Proteasome activity in VMB reduced approx. 30% (vs control) • Ubiquitinated proteins increased levels in VMB 1.5 times the control • Proteasomal subunits (18S and 20S) levels decreased in VMB of approx. 30% (vs control) | Yang et al. (2007) Effects evident only in VMB (include SNpC) and not in striatum and only in DJ-deficient mice. DJ deficient as WT for all the parameters. Additional measurements: • Motor symptoms decreased of 40%(vs control) in DJdefic only; • Dopamine levels decreased 30% (vs control)in DJ-defic only (BUT dopamine level in DJ mice not treated is higher than in WT control); • TH+ neurons stereol count: NO effects Thus concordance motor symptoms and decreased dopamine, but not effect on neurons: authors suggested that behavioural and neurochemical consequences manifest before dopamine neuron degeneration
ne: negative.

Feedback loops:
There are currently no known Feedforward/Feedback loops influencing this KER.

Taxonomic applicability:
There are no known sex or age restiction for the applicability of this KER. In any cell type, including neurons, the protein homoeostasis (proteostasis) plays a key role in cellular functions.

References:
Cooper AA, Gitler AD, Cashikar A, Haynes CM, Hill KJ, Bhullar B, Liu K, Xu K, Strathearn KE, Liu F, Cao S, Caldwell KA, Caldwell GA, Marsischky G, Kolodner RD, LaBaer J, Rochet JC, Bonini NM, Lindquist S, 2006. a-Synuclein blocks ER-Golgi traf!c and Rab1 rescues neuron loss in Parkinson’s models. Science, 313, 324–328.
Coune PG, Bensadoun JC, Aebischer P, Schneider B, 2011. Rab1A over-expression prevents Golgi apparatus fragmentation and partially corrects motor de!cits in an alpha-synuclein based rat model of Parkinson’s disease. Journal of Parkinson’s Disease, 1, 373–387. doi: 10.3233/JPD-2011-11058
Dagda RK, Banerjee TD, Janda E, 2013. How parkinsonian toxins dysregulate the autophagy machinery. International Journal of Molecular Sciences, 14, 22163–22189.
Ding Q, Keller JN, 2001. Proteasome inhibition in oxidative stress neurotoxicity: implications for heat shock proteins. 2001. Journal of Neurochemistry, 77, 1010–1017.
Esteves AR, Arduıno DM, Silva DF, Oliveira CR, Cardoso SM, 2011. Mitochondrial dysfunction: the road to alpha-synuclein oligomerization in PD. Journal of Parkinson’s Disease, 2011, 693761.
Fornai F, Schl€ uter OM, Lenzi P, Gesi M, Ruffoli R, Ferrucci M, Lazzeri G, Busceti CL, Pontarelli F, Battaglia G, Pellegrini A, Nicoletti F, Ruggieri S, Paparelli A, S€ udhof TC, 2005. Parkinson-like syndrome induced by continuous MPTP infusion: Convergent roles of the ubiquitinproteasome system and _a-synuclein. Proceedings of the National Academy of Sciences, 102, 3413–3418 http://www.pnas.org/content/102/9/3413.full Fig 2b; http://www.pnas.org/content/102/9/3413.full Fig 5c © National Academy of Sciences
Hetz C, Mollereau B, 2014. Disturbance of endoplasmic reticulum proteostasis in neurodegenerative diseases. Nature Reviews Journal of Neuroscience, 15, 233–249.
Holtz WA, Turetzky JM, O’malley KL, 2008. Oxidative stress triggered unfolded protein response is upstream of intrinsic cell death evoked by parkinsonian mimetics. Journal of Neurochemistry, 99, 54–69.
Huang CL, Lee YC, Yang YC, Kuo TY, Huang NK, 2012. Minocycline prevents paraquat-induced cell death through attenuating endoplasmic reticulum stress and mitochondrial dysfunction. Toxicology Letters, 209, 203–210. doi: 10.1016/j.toxlet.2011.12.021
Lee CS, Tee LY, Warmke T, Vinjamoori A, Cai A, Fagan AM, Snider BJ, 2004. A proteasomal stress response: pretreatment with proteasome inhibitors increases proteasome activity and reduces neuronal vulnerability to oxidative injury. Journal of Neurochemistry, 91, 996–1006.
Lin MT and Beal MF, 2006. Mitochondrial dysfunction and oxidative stress in neurodegenerative diseases. Nature, 443, 787–795.
Lotharius J, and Brundin P, 2002. Pathogenesis of Parkinson’s disease: dopamine, vesicles and a-synuclein. Nat.Rev., Journal of Neuroscience, 3, 932–942.
McNaught KS, Jenner P, 2001. Proteasomal function is impaired in substantia nigra in Parkinson’s disease. Journal of Neuroscience Letters, 297, 191–194.
Pan T, Kondo S, Le W, Jankovic J, 2008. The role of autophagy-lysosome pathway in neurodegeneration associated with Parkinson’s disease. Brain, 131, 1969–1978.
Poppek D, Grume T, 2006. Proteosomal defense of oxidative protein modi!cations. Antioxidants & Redox Signaling, 8, 173–184.
Powers ET1, Morimoto RI, Dillin A, Kelly JW, Balch WE, 2009. Biological and chemical approaches to diseases of proteostasis deficiency. Annual Review of Biochemistry, 78, 959–91.
Prasad K, Winnik B, Thiruchelvam MJ, Buckley B, Mirochnitchenko O, 2007. Prolonged toxicokinetics and toxicodynamics of paraquat in mouse brain, 115, 1448–1453.
Schapira AH, 2006. Etiology of Parkinson’s disease. Neurology, 66, S10–S23
Sherer TB, Betarbet R, Stout AK, Lund S, Baptista M, Panov AV, Cookson MR, Greenamyre JT, 2002. An in vitro model of Parkinson’s disease: linking mitochondrial impairment to altered alpha-synuclein metabolism and
oxidative damage. Journal of Neuroscience, 22, 7006–7015.
Taira T, Saito Y, Niki T, Iguchi-Ariga SM, Takahashi K, Ariga H, 2004. DJ-1 has a role in antioxidative stress to prevent cell death. European Molecular Biology Organization Reports (EMBO), 5, 213–218.
Yang W, Tiffany-Castiglioni E, 2007. The bipyridyl herbicide paraquat induces proteasome dysfunction in human neuroblastoma SH-SY5Y cells. Journal of Toxicology and Environmental Health. Part A, 70, 1849–1857.
Yang W, Chen L, Ding Y, Zhuang X, Kang UJ, 2007. Paraquat induces dopaminergic dysfunction and proteasome impairment in DJ-1 de!cient mice. Human Molecular Genetics, 16, 2900–2910.
Zhang L, Shimoji M, Thomas B, Moore DJ, Yu SW, Marupudi NI, Torp R, Torgner IA, Ottersen OP, Dawson TM, Dawson VL, 2005. Mitochondrial localization of the Parkinson’s disease related protein DJ-1: implications for pathogenesis. Human Molecular Genetics, 14, 2063–2073.
Zaltieri M, Longhena F, Pizzi M, Missale C, Spano P, Bellucci A, 2015. Mitochondrial dysfunction and a-synuclein synaptic pathology in Parkinson’s Disease: who’s on first? Journal of Parkinson’s Disease, 2015, 108029.